Regulon: NarP regulon
Species: Vibrio splendidus LGP32
Database: RegPrecise 3
Biological process: Nitrate and nitrite respiration
Effector: Nitrite; Nitrate
Regulator family: LuxR
Regulator locus tag: VS_II0602
Regulog: NarP - Vibrionales
Regulator type: Transcription factor
Regulation mode: activator (repressor)
Size: 33 genes in 12 operons
Method: comparative genomics reconstruction; positions are relative to the first gene's start codon

Regulated operons:
Operon nirB-nirD-nirC-cysG
  Site: TACCCCTTTAGGGTAG at -109 (score 4.1)
  nirB (VS_II0668): Nitrite reductase large subunit (EC 1.7.1.4)
  nirD (VS_II0669): Nitrite reductase small subunit (EC 1.7.1.4)
  nirC (VS_II0670): Nitrite transporter, FNT family
  cysG (VS_II0671): Uroporphyrinogen-III methyltransferase (EC 2.1.1.107)
Operon torE-torC-torA
  Site: TACTACTTAGTAGGTA at -297 (score 4.5)
  torE (VS_2005): Trimethylamine N-oxide reductase, component TorE
  torC (VS_2004): Trimethylamine N-oxide reductase, component TorC
  torA (VS_2003): Trimethylamine N-oxide reductase, component TorA
Operon adhB
  Site: TAATCACAAAGTGGTA at -110 (score 4.4)
  adhB (VS_II0445): Alcohol dehydrogenase, iron-containing (EC 1.1.1.1)
Operon frdA-frdB-frdC-frdD
  Site: TACCACTTAAGGCTTA at -141 (score 4.7)
  frdA (VS_0248): Fumarate reductase subunit A (EC 1.3.5.4)
  frdB (VS_0247): Succinate dehydrogenase iron-sulfur protein (EC 1.3.99.1)
  frdC (VS_0246): Fumarate reductase subunit C (EC 1.3.5.4)
  frdD (VS_0245): Fumarate reductase subunit D (EC 1.3.5.4)
Operon nirB3
  Site: TACCCCTAAAGTGGTA at -239 (score 5.3)
  nirB3 (VS_II1026): Nitrite reductase large subunit (EC 1.7.1.4)
Operon napF-napD-napA-napB-napC
  Site: TAGCCCTTAAGGGGTA at -124 (score 5)
  napF (VS_II0600): Periplasmic nitrate reductase, ferredoxin-type protein NapF
  napD (VS_II0599): Periplasmic nitrate reductase component NapD
  napA (VS_II0598): Periplasmic nitrate reductase precursor (EC 1.7.99.4)
  napB (VS_II0597): Nitrate reductase cytochrome c550-type subunit
  napC (VS_II0596): Cytochrome c-type protein NapC
Operon adhE
  Sites: TACTACTTTTTGGTTA at -176 (score 4.1); TAATTCTTTTTGGGTA at -162 (score 4.1)
  adhE (VS_0958): Alcohol dehydrogenase (EC 1.1.1.1); Acetaldehyde dehydrogenase (EC 1.2.1.10)
Operon nrfB-nfrC-nrfD-VS_1929-nrfE-nrfX-nrfF
  Sites: TACCCCTAAAGTGGTA at -305 (score 5.3); TACCTAATTAGAGGTA at -163 (score 4.7)
  nrfB (VS_1932): Cytochrome c-type protein NrfB precursor
  nfrC (VS_1931): Nitrite reductase, Fe-S center subunit
  nrfD (VS_1930): Nitrite reductase, NrfD component
  VS_1929: Hypothetical protein
  nrfE (VS_1928): Nitrite reductase, cytochrome c-type heme lyase subunit nrfE
  nrfX (VS_1927): Nitrite reductase, predicted component NrfX
  nrfF (VS_1926): Nitrite reductase, cytochrome c-type heme lyase subunit nrfF
Operon pflB
  Site: TTCTACTAAAAAGGTA at -24 (score 4)
  pflB (VS_1052): Pyruvate formate-lyase (EC 2.3.1.54)
Operon nrfA
  Site: TACCACTTTAGGGGTA at -235 (score 5.4)
  nrfA (VS_1933): Nitrite reductase, cytochrome c(552)
Operon narQ-narP
  Site: TACCCCTTAAGGGCTA at -145 (score 5.2)
  narQ (VS_II0601): Nitrate/nitrite sensor protein NarQ (EC 2.7.3.-)
  narP (VS_II0602): Nitrate/nitrite response regulator protein NarP, LuxR family
Operon nirB2-nirD2-narK2
  Site: TACCACTTTAGGGGTA at -249 (score 5.4)
  nirB2 (VS_II1027): Nitrite reductase large subunit (EC 1.7.1.4)
  nirD2 (VS_II1028): Nitrite reductase small subunit (EC 1.7.1.4)
  narK2 (VS_II1029): Nitrate/nitrite antiporter
